NUDT1 (Homo sapiens): relations recorded in HumanCyc
Pathway Commons derived these pairs by rule from the database's reactions. Any PMIDs belong to those reactions, and may not test the pair.

NUDT1 controls consumption of 2-hydroxy-dATP(4-) [PMID 7782328, 10373420, 10536140, 11756418, 12857738, 15133035].
NUDT1 controls production of 2-hydroxy-dAMP(2-) [PMID 7782328, 10373420, 10536140, 11756418, 12857738, 15133035].